Relations of Homo sapiens CCDC59 in Comparative Toxicogenomics Database, through Pathway Commons
This database curates links between chemicals and genes. Its gene-to-gene pairs are inferred by rule, often only because both genes are linked to the same chemical, so the cited papers may not show a direct effect.

CCDC59 has its expression controlled by INS [PMID 28628672].
CCDC59 has its state changed by AQP7 [PMID 11972053, 32406909]; AQP9 [PMID 11972053, 19341753, 32406909]; AS3MT [PMID 28537708, 32406909]; CTSL [PMID 23968587, 32406909]; GSTO1 [PMID 16930657, 32406909]; OGA; PNP [PMID 12928150, 19248796, 32406909]; SLCO1B1 [PMID 16479312, 32406909].
CCDC59 is affected by 2-palmitoylglycerol [PMID 37199045]; 3-isobutyl-1-methyl-7H-xanthine [PMID 28628672]; Arsenic [PMID 18414638]; Copper [PMID 24690739]; Lactic Acid [PMID 30851411]; N(alpha)-methyl-L-tryptophan [PMID 31054353]; acrylamide [PMID 32763439]; arsenite(3-) [PMID 32406909]; benzo[a]pyrene [PMID 27901495]; bisphenol A [PMID 30903817]; bisphenol F [PMID 28628672]; cadmium atom [PMID 35301059]; chloropicrin [PMID 26352163]; cobalt dichloride [PMID 19376846]; copper(II) sulfate [PMID 19549813]; cyclosporin A [PMID 20106945, 25562108]; dexamethasone [PMID 28628672]; dicrotophos [PMID 28302478]; disulfiram [PMID 24690739]; enzyme inhibitor [PMID 23301498]; hydrogen peroxide [PMID 21179406]; indometacin [PMID 28628672]; leflunomide [PMID 28988120]; paracetamol [PMID 21420995]; perfluorononanoic acid [PMID 32588087].
CCDC59 is affected by phenobarbital [PMID 19159669]; ribonucleotide; sunitinib [PMID 31533062]; temozolomide [PMID 31758290]; valproic acid [PMID 23179753, 25979313, 29154799].
CCDC59 is in a complex with G3BP1.